Organism: Pseudomonas aeruginosa PAO1
Source: PAMDB

## Proteins
Adenine phosphoribosyltransferase (apt, PA1543)

## Metabolites
adenosine; H2O; diphosphate; AMP; adenine; 5-phospho-alpha-D-ribose+1-diphosphate

Pathway: adenine and adenosine salvage II (PWY-6605)